CD28 and CTLA-4 coreceptor expression and signal transduction
CD28 and CTLA-4 coreceptor expression and signal transduction. Christopher E. Rudd, et al. Immunol Rev. ;229(1):12-26. PMC4186963, F5

CTLA-4 coligation can reverse AICD induced by ligation of the TCR complex. In the signaling pathway, CTLA-4–PI3K activates PKB/Akt by phosphorylation at Thr-308. CTLA-4 also inactivates proapoptotic BAD by phosphorylation at Ser-136. BAD phosphorylation at Ser-136 leads to binding to 14–3–3 proteins and frees Bcl-XL and Bcl-2 to mediate mitochondrial-dependent cell survival. BAD otherwise promotes cell death by sequestering Bcl-XL/Bcl-2 leading to the release of cytochrome c and apoptosis. Inactivated BAD induced by CTLA-4 ligation is also accompanied by increased Bcl-XL/Bcl-2 expression. CTLA-4–PI3K-PKB/Akt maintenance of cell survival under conditions of anergy induction provides a potential mechanism to ensure long-term tolerance in immunity. CTLA, cytotoxic T-lymphocyte antigen; AICD, antigen-induced cell death; TCR, T-cell receptor; PI3K, phosphatidylinositol 3-kinase; PKB, protein kinase B; BAD, Bcl-2 antagonist of cell death.
